CellML model, repository ModelEngineering/ExplorerSB: A model of HIV-1 pathogenesis that includes an intracellular delay

Publication: PMID 10701304

This CellML model represents the delay model from the paper, based on equation 4. The CellML model runs in both COR and OpenCell and the units are consistent. The model simulation output looks reasonable - with the exception of infectious T cells and noninfectious virus which have negative values in the early stages of the simulation. This should be physiologically impossible. The parameter value of the variable 'm' is unknown.
ABSTRACT: Mathematical modeling combined with experimental measurements have yielded important insights into HIV-1 pathogenesis. For example, data from experiments in which HIV-infected patients are given potent antiretroviral drugs that perturb the infection process have been used to estimate kinetic parameters underlying HIV infection. Many of the models used to analyze data have assumed drug treatments to be completely efficacious and that upon infection a cell instantly begins producing virus. We consider a model that allows for less then perfect drug effects and which includes a delay in the initiation of virus production. We present detailed analysis of this delay differential equation model and compare the results to a model without delay. Our analysis shows that when drug efficacy is less than 100%, as may be the case in vivo, the predicted rate of decline in plasma virus concentration depends on three factors: the death rate of virus producing cells, the efficacy of therapy, and the length of the delay. Thus, previous estimates of infected cell loss rates can be improved upon by considering more realistic models of viral infection..
The original paper reference is cited below:
A model of HIV-1 pathogenesis that includes an intracellular delay, Patrick W. Nelson, James D. Murray, and Alan S. Perelson, 2000, Mathematical Biosciences, 163, 201-215. PubMed ID: 10701304

Component model_parameters
  values: tau = 1 day, delta = 0.5 cells per day, np = 1, c = 3 virons per day, k = 3.43e-05 ml per virons per day, N = 480 virons per cell, m = 0.01 per day
Component uninfected_T_cells
  T = 180
Component infected_T_cells
  values: T_star = 3.6 cells per ml
  d(T_star)/dtime = k * T * VI * (time - tau) * exp((-m) * tau) * 1 - delta / 1 * T_star
Component infectious_virus
  values: VI = 134000 virons per ml
  d(VI)/dtime = (1 - np) * N * delta * T_star / 1 - c * VI / 1
  log_VI = log10(VI / 1)
Component non_infectious_virus
  values: VNI = 0 virons per ml
  d(VNI)/dtime = np * N * delta * T_star / 1 - c * VNI / 1
Component total_virus
  virus_total = VI + VNI
  log_virus_total = log10(virus_total / 1)